EC 2.5.1.68: (2Z,6E)-farnesyl diphosphate synthase

Reaction catalysed:
- isopentenyl diphosphate + (2E)-geranyl diphosphate = (2Z,6E)-farnesyl diphosphate + diphosphate
Other names: (Z)-farnesyl diphosphate synthase; Z-farnesyl diphosphate synthase
Comments:
- The product of this reaction is an intermediate in the synthesis of decaprenyl phosphate, which plays a central role in the biosynthesis of most features of the mycobacterial cell wall, including peptidoglycan, linker unit galactan and arabinan.
- Neryl diphosphate can also act as substrate.
Class: Transferases (EC 2.-.-.-) > Transferring alkyl or aryl groups, other than methyl groups (EC 2.5.-.-) > Transferring alkyl or aryl groups, other than methyl groups (EC 2.5.1.-)
Rhea reactions: isopentenyl diphosphate + (2E)-geranyl diphosphate = (2Z,6E)-farnesyl diphosphate + diphosphate (RHEA:23300)
Cofactors recorded on its proteins: Mg(2+) (7)
Pathways recorded on its proteins:
- Phospholipid metabolism; decaprenyl phosphate biosynthesis (2)
- Pheromone biosynthesis (1)

Swiss-Prot proteins (7 in 7 organisms):
- Mycobacterium bovis (strain ATCC BAA-935 / AF2122/97): BQ2027_MB1115 (Q7U0P8)
- Mycobacterium leprae (strain TN): ML2467 (Q9CB36)
- Mycobacterium tuberculosis (strain ATCC 25618 / H37Rv): Rv1086 (P9WFF5)
- Mycobacterium tuberculosis (strain CDC 1551 / Oshkosh): MT1118 (P9WFF4)
- Mycolicibacterium smegmatis (strain ATCC 700084 / mc(2)155) (Mycobacterium smegmatis): uppS (A0R2W4)
- Nezara viridula (Southern green stink bug) (Cimex viridulus): FPPS (A0A386JVA3)
- Thermobifida fusca (strain YX): Tfu_0456 (Q47SS3)
